Candidate Homo sapiens genes, from OCR of the figure and alias matching: PIK3CA, PIK3CB, PIK3CD, PIK3CG, PIK3R3, PIK3R4, PIK3R5, PIK3R6, PIK3R1, PIK3R2, EIF2AK3, NF1, CPE, CAMP

Caption: Regulation of cAMP and ERK signaling by 5-HTR1E receptor. (A) Upon activation with serotonin, 5-HTR1E receptor binds to Gαi protein and inhibit adenyl cyclase activity which reduces the levels of cAMP and CREB in HEK 293 cells. At the same time, it increases ERK phosphorylation via PKA/PI3-K mediated pathway and plays a role in survival or proliferation of glioma and neuroblastoma cells (B) Cell surface interaction between NF-α1/CPE and 5-HTR1E recruits β-arrestin to the intracellular domains of 5-HTR1E and activate pERK pathway which helps in BCL2 mediated protection of HEK293 and human neurons against oxidative stress. Created with BioRender.com
Paper: The discovery, structure, and function of 5-HTR1E serotonin receptor. Vinay Kumar Sharma, et al. Cell Commun Signal. 2023;21(6):235. PMC10506339, F2
Pathway figure: CAMP and ERK signaling by 5-HTR1E receptor
